3,3',5,5'-tetramethoxy-1,1'-biphenyl-4,4'-diol
Homo sapiens, Comparative Toxicogenomics Database, MeSH C000618871

Effects on cell and tissue processes:
- 3,3',5,5'-tetramethoxy-1,1'-biphenyl-4,4'-diol results in increased apoptotic process, in A549 Cells (PMID 32461103)
- 3,3',5,5'-tetramethoxy-1,1'-biphenyl-4,4'-diol results in decreased cellular metabolic process, in A549 Cells (PMID 32461103)
- [3,3',5,5'-tetramethoxy-1,1'-biphenyl-4,4'-diol affects mitotic cell cycle process] which results in decreased G0 to G1 transition, in A549 Cells (PMID 32461103)
- [3,3',5,5'-tetramethoxy-1,1'-biphenyl-4,4'-diol affects mitotic cell cycle process] which results in increased G2/M transition of mitotic cell cycle, in A549 Cells (PMID 32461103)
- 3,3',5,5'-tetramethoxy-1,1'-biphenyl-4,4'-diol results in increased lipid droplet formation, in A549 Cells (PMID 32461103)
- 3,3',5,5'-tetramethoxy-1,1'-biphenyl-4,4'-diol affects mitotic cell cycle process, in A549 Cells (PMID 32461103)
- 3,3',5,5'-tetramethoxy-1,1'-biphenyl-4,4'-diol results in increased necrotic cell death, in A549 Cells (PMID 32461103)
- 3,3',5,5'-tetramethoxy-1,1'-biphenyl-4,4'-diol affects reactive oxygen species metabolic process, in A549 Cells (PMID 32461103)
- [3,3',5,5'-tetramethoxy-1,1'-biphenyl-4,4'-diol affects reactive oxygen species metabolic process] which results in increased abundance of Reactive Oxygen Species, in A549 Cells (PMID 32461103)
- 3,3',5,5'-tetramethoxy-1,1'-biphenyl-4,4'-diol affects regulation of mitochondrial membrane potential, in A549 Cells, Mitochondrial Membranes (PMID 32461103)
